Methylglyoxal degradation in Legionella pneumophila (strain Corby)

Class: Secondary metabolite metabolism

Sub-pathway: (R)-lactate from methylglyoxal
Step 2 of 2: Hydroxyacylglutathione hydrolase, gene gloB (LPC_0719), UniProt A5IBE7, EC 3.1.2.6
  an S-(2-hydroxyacyl)glutathione + H2O = a 2-hydroxy carboxylate + glutathione + H(+) [RHEA:21864]
  Cofactors: Zn(2+)
  Function: Thiolesterase that catalyzes the hydrolysis of S-D-lactoyl-glutathione to form glutathione and D-lactic acid.
  Evidence for the pathway: by sequence model
